aspoquinolone biosynthesis

Organisms with evidence: not recorded in this copy
Source: MetaCyc
The source copy stores no step order; order and directions below are inferred from shared metabolites.

Identifier: PWY-8388
Pathway class: Alkaloid Biosynthesis
Expected taxonomic range: Fungi

Steps:
1. quinolinone B + prenyl diphosphate => peniprequinolone + diphosphate (EC 2.5.1.-; RXN-23346)
   enzyme: quinolinone B prenyltransferase, gene not recorded
2. peniprequinolone + an oxidized unknown electron carrier => yaequinolone E + a reduced unknown electron carrier (RXN-23345)
   enzyme: 6-prenylquinolinone B dehydrogenase, gene not recorded
3. yaequinolone E + prenyl diphosphate + H2O => (2E)-4,8-dimethyl-4-hydroxynona-2,7-dienyl-quinolinone B + diphosphate (EC 2.5.1.-; RXN-23344)
   enzyme: yaequinolone E prenyltranferase, gene not recorded
4. (2E)-4,8-dimethyl-4-hydroxynona-2,7-dienyl-quinolinone B + oxygen + NADPH + H+ => (4E)-1-(3,3-dimethyloxiran-2-yl)-3-hydroxy-3-methylhex-4-en-6-yl-quinolinone B + H2O + NADP+ (RXN-23343)
   enzyme: (2E)-4,8-dimethyl-4-hydroxynona-2,7-dienyl-quinolinone B epoxidase, gene not recorded
5. (4E)-1-(3,3-dimethyloxiran-2-yl)-3-hydroxy-3-methylhex-4-en-6-yl-quinolinone B => (2E,4E)-1-(3,3-dimethyloxiran-2-yl)-3-methylhex-2,4-dien-6-yl-quinolinone B + H2O (RXN-23342)
   enzyme: dehydratase asqC, gene not recorded
6. (2E,4E)-1-(3,3-dimethyloxiran-2-yl)-3-methylhex-2,4-dien-6-yl-quinolinone B => aspoquinolone A (RXN-23341)
   enzyme: aspoquinolone A synthase, gene not recorded
7. (2E,4E)-1-(3,3-dimethyloxiran-2-yl)-3-methylhex-2,4-dien-6-yl-quinolinone B => aspoquinolone B (RXN-23355)
   enzyme: aspoquinolone B synthase, gene not recorded
   follows step 5
